Pathway figure: Model of cell-surface regulation of HH signaling
Paper: Essential role for ligand-dependent feedback antagonism of vertebrate hedgehog signaling by PTCH1, PTCH2 and HHIP1 during neural patterning. Alexander M. Holtz, et al. Development. 2013 Aug 15;140(16):3423-3434. PMC3737722, F7
Text mining of the figure suggests these Homo sapiens genes: GAS1, PTCH1, CDON, SMO, BOC, PTCH2

Caption: Model of cell-surface regulation of HH signaling. In the absence of HH ligands (top panel), PTCH1 represses SMO activity (LIA). At the onset of HH signaling (middle panel), HH binding to PTCH1 and to the obligate HH co-receptors GAS1, CDON and BOC results in de-repression of SMO function and initiation of a signal transduction cascade that culminates in GLI-mediated modulation of transcriptional targets. This initiates a negative-feedback mechanism at the cell surface that includes the downregulation of Gas1, Cdon and Boc, and upregulation of Ptch1, Ptch2 and Hhip1. PTCH1, PTCH2 and HHIP1 binding to HH ligands (bottom panel) competes with productive ligand-receptor interactions to alter the balance between bound and unbound PTCH1, resulting in cell-autonomous modulation of SMO activity. Additionally, ligand sequestration by cell-surface HH antagonists results in non-cell autonomous HH pathway inhibition in cells distal to the HH source (LDA).
